Gene expression and involvement of signaling pathways during host–pathogen interplay in Orientia tsutsugamushi infection
Gene expression and involvement of signaling pathways during host–pathogen interplay in Orientia tsutsugamushi infection. Subhasmita Panda, et al. 3 Biotech. 2022 Sep;12(9):180. PMC9295102, F4

Model of signaling and gene regulatory mechanisms of TNF-α biosynthesis during Orientia tsutsugamushi infection. Orientia tsutsugamushi stimulates receptor(s) and activates host MAPK and NF-κB signaling pathways. Signals from NF-κB and ERK pathways are required to promote strong transcription. Formation of enhanceosome was followed. NF-κB and other transcription factors interact with DNA, co-activators such as CBP/p300, and the RNA polymerase II holoenzyme. Transport of TNF-α mRNA is facilitated by ERK pathway

Text mining of the figure suggests these Homo sapiens genes: AIMP2, TNF, NFKB1, EPHB2, MAPK1, MAPK3, HSPA1A, HSPA4, MAPK8, MAPK9, MAPK10, CRK, MAPK14, GRAP2, AHSA1, POLDIP2, MAPK11, MAPK12, MAPK13
